Text mining of the figure suggests these Homo sapiens genes: INSR, IRS1, SOCS3, SHC1, IRS2, MAP2K1, PRKAA2, RPS6KB1, PDE3B, PRKAA1, FOXO1, PPARGC1A

Caption: Kyoto Encyclopedia of Genes and Genomes pathways associated with T2DM and T2DM candidate genes regulated by the differentially expressed miRNAs. (A) Insulin signaling pathway (B) Pathways of adipocytokine signaling and type II diabetes mellitus. Red represents overexpressed genes targeted by downregulated miRNAs, and green represents repressed genes targeted by upregulated miRNAs. Orange and pea green represent genes targeted by both downregulated and upregulated miRNAs, although the former was primarily overexpressed and the latter was repressed. miR, microRNA; T2DM, type 2 diabetes mellitus; CACNA1E, calcium voltage-gated channel subunit α1 E; KIR, inward rectifying potassium channel; SUR1, sulfonylurea receptor 1; GLUT2, glucose transporter 2; TNFα, tumor necrosis factor α; TNFRSF1B, receptor superfamily, member 1B; IRS, insulin receptor substrate; INSR, INS receptor; SOCS3, suppressor of cytokine signaling 3; PPARGC1A, peroxisome proliferator-activated receptor γ, coactivator 1α; PPARA, peroxisome proliferator-activated receptor α; PRKAA1/2, protein kinase, AMP-activated, α1 and 2; AKT1, v-akt murine thymoma viral oncogene homolog 1; GTP-1, glutamate pyruvate transaminase-1; SLC2A1, solute carrier family 2, member 1; G6PC, glucose-6-phosphatase, catalytic subunit; LEP, leptin; LEPR, leptin receptor; ADIPO, adiponectinp; ADIPOR, adiponectin receptor; SHC1, Src homology 2 domain containing, transforming protein 1; MAP2K1, mitogen-activated protein kinase kinase 1; RPS6KB1, ribosomal protein S6 kinase, 70kDa, polypeptide 1; ACC, acetyl-CoA carboxylase; PDE3B, phosphodiesterase 3B; FOXO1, forkhead box O1; ERK, extracellular signal-regulated kinase.
Paper: Serum microRNA profiling and bioinformatics analysis of patients with type 2 diabetes mellitus in a Chinese population. Ze-Min Yang, et al. Mol Med Rep. 2017 Apr;15(4):2143-2153. PMC5364922, F7
Pathway figure: Serum microRNA profiling and bioinformatics analysis of patients with type 2 diabetes mellitus in a Chinese population
